Glycolysis / Gluconeogenesis; rn00030 Pentose phosphate pathway; rn01100 Metabolic pathways; rn01110 Biosynthesis of secondary metabolites; rn01120 Microbial metabolism in diverse environments in Acinetobacter baumannii ATCC 19606 = CIP 70.34 = JCM 6841
Subsystem of Curated model of A. baumannii ATCC 19606 (BioModels MODEL2406250008), a genome-scale metabolic model of Acinetobacter baumannii ATCC 19606 = CIP 70.34 = JCM 6841. It holds 1 reaction and 1 gene.

1. alpha-D-Glucose 6-phosphate ketol-isomerase, EC 5.1.3.15, 5.3.1.9
   alpha-D-Glucose 6-phosphate ⇌ beta-D-Glucose 6-phosphate  (cytoplasm)
   Genes: PROKKA_01040